Pathway: phosphatidylcholine biosynthesis
Organism: Penicillium rubens (strain ATCC 28089 / DSM 1075 / NRRL 1951 / Wisconsin 54-1255) (Penicillium chrysogenum)

Class: Phospholipid metabolism

Member: Phosphatidylethanolamine N-methyltransferase, gene cho2, UniProt B6HJA3, EC 2.1.1.17
  a 1,2-diacyl-sn-glycero-3-phosphoethanolamine + S-adenosyl-L-methionine = a 1,2-diacyl-sn-glycero-3-phospho-N-methylethanolamine + S-adenosyl-L-homocysteine + H(+) [RHEA:11164]
  Location: Endoplasmic reticulum membrane; Multi-pass membrane protein
  Function: Catalyzes the first step of the methylation pathway of phosphatidylcholine biosynthesis, the SAM-dependent methylation of phosphatidylethanolamine (PE) to phosphatidylmonomethylethanolamine (PMME).
  Evidence for the pathway: by sequence model
